MNXR156141: Endotoxin Synthesis phosphorylase

Reaction: Core oligosaccharide lipid A with 1' diphosphate + Undecaprenyl phosphate = undecaprenyl diphosphate + Core oligosaccharide lipid A
Not balanced or not checked.
Compounds:
- Core oligosaccharide lipid A with 1' diphosphate (MNXM1092724; biggM:colipaF)
- Undecaprenyl phosphate (MNXM733031; biggM:udcpp), C55H90O4P, charge -1, SMILES CC(C)=CCCC(C)=CCCC(C)=CCCC(C)=CCCC(C)=CCCC(C)=CCCC(C)=CCCC(C)=CCCC(C)=CCCC(C)=CCCC(C)=CCOP(=O)([O-])O
- undecaprenyl diphosphate (MNXM1364680; chebi:53042), C55H92O7P2, charge 0, SMILES CC(C)=CCCC(C)=CCCC(C)=CCCC(C)=CCCC(C)=CCCC(C)=CCCC(C)=CCCC(C)=CCCC(C)=CCCC(C)=CCCC(C)=CCOP(=O)(O)OP(=O)(O)O
- Core oligosaccharide lipid A (MNXM47647; biggM:colipa), C176H307N2O100P4, charge -7, SMILES CCCCCCCCCCCCCC(=O)OC(CCCCCCCCCCC)CC(=O)OC1C(NC(=O)CC(CCCCCCCCCCC)OC(=O)CCCCCCCCCCC)C(OCC2OC(OP(=O)([O-])O)C(NC(=O)CC(O)CCCCCCCCCCC)C(OC(=O)CC(O)CCCCCCCCCCC)C2O)OC(COC2(C(=O)[O-])CC(OC3(C(=O)[O-])CC(OC4(C(=O)[O-])CC(O)C(O)C(C(O)CO)O4)C(OC4OC(C)C(O)C(O)C4O)C(C(O)CO)O3)C(OC3OC(C(O)CO)C(OP(=O)([O-])O)C(OC4OC(C(O)COC5OC(C(O)CO)C(O)C(O)C5O)C(OP(=O)([O-])O)C(OC5OC(COC6OC(CO)C(O)C(O)C6O)C(O)C(OC6OC(CO)C(O)C(O)C6OC6OC(COC7OC(C(O)CO)C(O)C(O)C7O)C(O)C(O)C6O)C5O)C4O)C3O)C(C(O)CO)O2)C1OP(=O)([O-])O

The same reaction in each source database:
- BiGG EDTXSCOF1 (Endotoxin Synthesis phosphorylase): Undecaprenyl phosphate + Core oligosaccharide lipid A with 1' diphosphate  C161H260N2O91P5 = Core oligosaccharide lipid A + Undecaprenyl diphosphate
